PYC2 (SGD:S000000422)
GO-CAM causal activity model. Organism: Saccharomyces cerevisiae S288C.

Annotated activities:
- PYC2 acts in gluconeogenesis [PMID 8185321]
- PYC2 has pyruvate carboxylase activity [PMID 2039506]
- PYC2 has zinc ion binding [PMID 30358795]
Other statements:
- PYC2 (located in cytosol) [PMID 2665820]